hsa-miR-613
Mus musculus, miRTarBase

Content: experimentally tested microRNA to target interactions; genes are those of the organism named

Weak evidence from HITS-CLIP聽, PMID 24038734 (1):
Pxdn
